ANT1, Ant1p (Saccharomyces cerevisiae S288c)
============================================

Lipid-related gene in the LIPID MAPS Proteome Database (LMP007363). Gene ID 856246. UniProt Q06497.

Synonyms: -
Alternate names: Ant1p
Function: Adenine nucleotide transporter involved in the uniport of ATP and adenine nucleotide hetero-exchange transport between the cytosol and the peroxisomal lumen. This transport is accompanied by a proton transport from the peroxisomal lumen to the cytosol. Transport of ATP into the peroxisome is required for beta-oxidation of medium-chain fatty acids. Required for growth on medium-chain fatty acids, pH gradient formation in peroxisomes and for normal peroxisome proliferation. {ECO:0000269 PubMed:11390660, ECO:0000269 PubMed:11566870, ECO:0000269 PubMed:15219179, ECO:0000269 PubMed:15316083}.
Induction: Induced by oleic acid, through its ORE-like (oleate responsive element) promoter element and the PIP2-OAF1 transcription factors. {ECO:0000269 PubMed:12071844}.
Similarity: Belongs to the mitochondrial carrier (TC 2.A.29) family. {ECO:0000305}.
Similarity: Contains 3 Solcar repeats. {ECO:0000255 PROSITE- ProRule:PRU00282}.
Subcellular Location: Peroxisome membrane {ECO:0000269 PubMed:11390660, ECO:0000269 PubMed:11566870, ECO:0000269 PubMed:14562095}; Multi-pass membrane protein {ECO:0000269 PubMed:11390660, ECO:0000269 PubMed:11566870, ECO:0000269 PubMed:14562095}.
Reactome pathways: Alpha-oxidation of phytanate; Metabolism; Metabolism of lipids and lipoproteins; Peroxisomal lipid metabolism
GO function: adenine nucleotide transmembrane transporter activity (IDA)
GO process: ATP transport (IDA); fatty acid beta-oxidation (IMP); peroxisome organization (IMP); proton transport (IEA)
GO component: integral component of peroxisomal membrane (IDA)
Domains: Mitochondrial carrier domain; Mitochondrial substrate/solute carrier